Source: MetaCyc pathway diagram

Processes:
1. UDP + ATP => UTP + ADP
   catalysed by: AT4G09320; Adk (inhibited by AMP); nucleoside diphosphate kinase; Ndk; nucleoside diphosphate kinase (NDK A, NDK B)
2. H2O + UTP + ATP + gln => CTP + 2 H+ + phosphate + glu + ADP
   catalysed by: PyrG (needs or is activated by Mg2+, GTP) (inhibited by 2-thiouridine 5'-triphosphate, thiourea dioxide, L-glutamate-5-semialdehyde, CTP); CTP synthase 1; CTP synthase 2; PyrG
3. UMP + ATP => ADP + UDP
   catalysed by: YKL024C; PyrH (needs or is activated by GTP) (inhibited by UTP); UMP/CMP kinase (inhibited by Ap5A); UMP/CMP kinase

The pathway described above is: UTP and CTP de novo biosynthesis

Identifier: PWY-7176
